Reaction: H2O2 + Syringic acid <-> 2 H2O + Oxidized donor (SABIO-RK)

Phanerochaete chrysosporium: lignin peroxidase (EC 1.11.1.14). Source: Mechanistic features of lignin peroxidase-catalyzed oxidation of substituted phenols and 1,2-dimethoxyarenes (PMID 12857756).
  - H2O2 + Syringic acid => Oxidized donor + H2O; rate law Michaelis-Menten; pH 3.5; concentration(Syringic acid) 0 to 0.002 M, concentration(unknown compound) 2e-07 M, kcat 10 ± 1 s^-1, Km(Syringic acid) 0.00011 ± 4e-05 M, concentration(H2O2) 0.0003 M